Drug: Metoprolol fumarate (USP)
KEGG drug D05011
Also called: Lopressor (TN)

Properties
* Formula: (C15H25NO3)2. C4H4O4
* Exact mass: 650.3778
* Mol weight: 650.80

Efficacy
* Antihypertensive, beta1-Adrenergic receptor antagonist

Targets
* ADRB1

Pathways of the targets
* Neuroactive ligand-receptor interaction (hsa04080)
* Adrenergic signaling in cardiomyocytes (hsa04261)

Metabolism
* Enzyme: CYP2D6

Interactions
* Genomic biomarker: CYP2D6
* Drug interaction

Class
* Cardiovascular agent
* DG01466  Adrenergic receptor antagonist
* DG01464  beta-Adrenergic receptor antagonist (Beta blocker)
* DG01461  beta1-Adrenergic receptor antagonist
* DG01653  Antiarrhythmics
* DG01806  Class II antiarrhythmic agent
* DG03231  Antihypertensive
* Metabolizing enzyme substrate
* DG01644  CYP2D6 substrate

Classification
* Anatomical Therapeutic Chemical (ATC) classification > C CARDIOVASCULAR SYSTEM > C07 BETA BLOCKING AGENTS > C07A BETA BLOCKING AGENTS > C07AB Beta blocking agents, selective > C07AB02 Metoprolol
* Drug groups > Cardiovascular agent > DG01466  Adrenergic receptor antagonist > DG01464  beta-Adrenergic receptor antagonist (Beta blocker) > DG01461  beta1-Adrenergic receptor antagonist > DG00313  Metoprolol
* Drug groups > Cardiovascular agent > DG01653  Antiarrhythmics > DG01806  Class II antiarrhythmic agent > DG00313  Metoprolol
* Drug groups > Cardiovascular agent > DG03231  Antihypertensive > DG00313  Metoprolol
* Drug groups > Metabolizing enzyme substrate > DG01644  CYP2D6 substrate > DG00313  Metoprolol
* Target-based classification of drugs > G Protein-coupled receptors > Rhodopsin family > Adrenaline > ADRB1
* Drug metabolizing enzymes and transporters [br08309.html] > Drug metabolizing enzymes

Comment
* Propranolol derivative
* ATC code: C07AB02
* Chemical structure group: DG00313
* Product (DG00313): D00601<JP/US> D00635<US>

Cross-references
* CAS: 119637-66-0
* PubChem: 47206738
* LigandBox: D05011
